# 9,14-Decaketide intermediate 1
KEGG compound C18337

## Properties
- Formula: C20H17O8SR

## Reactions
- 3,5,7,9,11,13,15,17,19-Nonaoxo-eicosanoyl-[acp] <=> 9,14-Decaketide intermediate 1 + 2 H2O (R09269, EC 2.3.1.235, 4.2.1.-)
- 9,14-Decaketide intermediate 1 <=> Tetracenomycin F2 + Acyl-carrier protein (R09355)

## Pathways
- Biosynthesis of type II polyketide backbone (map01056)
- Biosynthesis of type II polyketide products (map01057)
- Metabolic pathways (map01100)
- Biosynthesis of secondary metabolites (map01110)

## Modules
- Type II polyketide backbone biosynthesis, acyl-CoA + malonyl-CoA => polyketide (M00778)

## Comment
- Generic compound in reaction hierarchy

## Cross-references
- PubChem: 124489011
- ChEBI: 81683
